bisoxatin acetate
Homo sapiens, Comparative Toxicogenomics Database, MeSH C030065

Bisoxatin acetate affects the activity of protein:
- TP53 (PMID 35435491)
